RHEA:44268: hexadecanoyl-CoA + 3 malonyl-CoA + 3 H(+) = 4-hydroxy-6-(2-oxoheptadecyl)pyran-2-one + 3 CO2 + 4 CoA

Left side:
- hexadecanoyl-CoA [palmitoyl-CoA(4−)]: CHEBI:57379; formula C37H62N7O17P3S, charge -4; SMILES CCCCCCCCCCCCCCCC(=O)SCCNC(=O)CCNC(=O)[C@H](O)C(C)(C)COP(=O)([O-])OP(=O)([O-])OC[C@H]1O[C@@H](n2cnc3c(N)ncnc32)[C@H](O)[C@@H]1OP(=O)([O-])[O-]
- 3 x malonyl-CoA [malonyl-CoA(5−)]: CHEBI:57384; formula C24H33N7O19P3S, charge -5; SMILES CC(C)(COP(=O)([O-])OP(=O)([O-])OC[C@H]1O[C@@H](n2cnc3c(N)ncnc32)[C@H](O)[C@@H]1OP(=O)([O-])[O-])[C@@H](O)C(=O)NCCC(=O)NCCSC(=O)CC(=O)[O-]
- 3 x H(+) [hydron]: CHEBI:15378; formula H, charge 1; SMILES [H+]
Right side:
- 4-hydroxy-6-(2-oxoheptadecyl)pyran-2-one: CHEBI:84171; formula C22H36O4, charge 0; SMILES CCCCCCCCCCCCCCCC(=O)Cc1cc(O)cc(=O)o1
- 3 x CO2 [carbon dioxide]: CHEBI:16526; formula CO2, charge 0; SMILES O=C=O
- 4 x CoA [coenzyme A(4−)]: CHEBI:57287; formula C21H32N7O16P3S, charge -4; SMILES CC(C)(COP(=O)([O-])OP(=O)([O-])OC[C@H]1O[C@@H](n2cnc3c(N)ncnc32)[C@H](O)[C@@H]1OP(=O)([O-])[O-])[C@@H](O)C(=O)NCCC(=O)NCCS
Reaction SMILES (left to right): CCCCCCCCCCCCCCCC(=O)SCCNC(=O)CCNC(=O)[C@H](O)C(C)(C)COP(=O)([O-])OP(=O)([O-])OC[C@H]1O[C@@H](N2C=NC3=C2N=CN=C3N)[C@H](O)[C@@H]1OP(=O)([O-])[O-].CC(C)(COP(=O)([O-])OP(=O)([O-])OC[C@H]1O[C@@H](N2C=NC3=C2N=CN=C3N)[C@H](O)[C@@H]1OP(=O)([O-])[O-])[C@@H](O)C(=O)NCCC(=O)NCCSC(=O)CC(=O)[O-].CC(C)(COP(=O)([O-])OP(=O)([O-])OC[C@H]1O[C@@H](N2C=NC3=C2N=CN=C3N)[C@H](O)[C@@H]1OP(=O)([O-])[O-])[C@@H](O)C(=O)NCCC(=O)NCCSC(=O)CC(=O)[O-].CC(C)(COP(=O)([O-])OP(=O)([O-])OC[C@H]1O[C@@H](N2C=NC3=C2N=CN=C3N)[C@H](O)[C@@H]1OP(=O)([O-])[O-])[C@@H](O)C(=O)NCCC(=O)NCCSC(=O)CC(=O)[O-].[H+].[H+].[H+]>>CCCCCCCCCCCCCCCC(=O)CC1=CC(O)=CC(=O)O1.O=C=O.O=C=O.O=C=O.CC(C)(COP(=O)([O-])OP(=O)([O-])OC[C@H]1O[C@@H](N2C=NC3=C2N=CN=C3N)[C@H](O)[C@@H]1OP(=O)([O-])[O-])[C@@H](O)C(=O)NCCC(=O)NCCS.CC(C)(COP(=O)([O-])OP(=O)([O-])OC[C@H]1O[C@@H](N2C=NC3=C2N=CN=C3N)[C@H](O)[C@@H]1OP(=O)([O-])[O-])[C@@H](O)C(=O)NCCC(=O)NCCS.CC(C)(COP(=O)([O-])OP(=O)([O-])OC[C@H]1O[C@@H](N2C=NC3=C2N=CN=C3N)[C@H](O)[C@@H]1OP(=O)([O-])[O-])[C@@H](O)C(=O)NCCC(=O)NCCS.CC(C)(COP(=O)([O-])OP(=O)([O-])OC[C@H]1O[C@@H](N2C=NC3=C2N=CN=C3N)[C@H](O)[C@@H]1OP(=O)([O-])[O-])[C@@H](O)C(=O)NCCC(=O)NCCS
Status: approved, chemically balanced.

Enzymes curated in Swiss-Prot (1 proteins, 1 organisms):
- Mycobacterium tuberculosis (strain ATCC 25618 / H37Rv): pks18, Alpha-pyrone synthesis polyketide synthase-like Pks18 (P9WPF1; physiological direction left-to-right; experimental; PMID:12941968, PMID:15286723)

Literature: PMID:15286723, PMID:12941968
